Reaction catalysed:
- alpha-D-glucose 1-phosphate = alpha-D-glucose 6-phosphate
Rhea reactions: alpha-D-glucose 1-phosphate = alpha-D-glucose 6-phosphate (RHEA:23536)
Cofactors recorded on its proteins: Mg(2+) (64), Zn(2+) (1)
Pathways recorded on its proteins:
- Glycolipid metabolism; diglucosyl-diacylglycerol biosynthesis (14)
- Nucleotide-sugar biosynthesis; GDP-alpha-D-mannose biosynthesis; alpha-D-mannose 1-phosphate from D-fructose 6-phosphate (7)
- Bacterial outer membrane biogenesis; lipopolysaccharide biosynthesis (4)

Swiss-Prot proteins (64 in 54 organisms):
- Agrobacterium tumefaciens: pgm (P39671)
- Arabidopsis thaliana (Mouse-ear cress): At1g23190 (O49299), At1g70730 (Q9SGC1), PGMP (Q9SCY0)
- Aspergillus fumigatus (strain ATCC MYA-4609 / CBS 101355 / FGSC A1100 / Af293) (Neosartorya fumigata): pgmA (Q4WY53)
- Aspergillus nidulans (strain FGSC A4 / ATCC 38163 / CBS 112.46 / NRRL 194 / M139) (Emericella nidulans): pgmB (Q9P931)
- Aspergillus oryzae (strain ATCC 42149 / RIB 40) (Yellow koji mold): pgmA (P57749)
- Bacillus subtilis (strain 168): pgcA (P18159)
- Bos taurus (Bovine): PGM1 (Q08DP0)
- Brassica napus (Rape): PGMP (Q9SMM0)
- Bromus inermis (Smooth brome grass) (Bromopsis inermis): PGM1 (Q9SNX2)
- Dictyostelium discoideum (Social amoeba): pgmA (Q23919), pgmB (Q54UQ2)
- Drosophila melanogaster (Fruit fly): Pgm1 (Q9VUY9)
- Entamoeba dispar: pgm (O18719)
- Entamoeba histolytica (strain ATCC 30459 / HM-1:IMSS / ABRM): PGM (O15820)
- Escherichia coli (strain K12): pgm (P36938)
- Homo sapiens (Human): PGM1 (P36871), PGM2 (Q96G03)
- Komagataeibacter xylinus (Gluconacetobacter xylinus): celB (P38569)
- Macaca fascicularis (Crab-eating macaque) (Cynomolgus monkey): PGM1 (Q4R5E4)
- Marchantia polymorpha (Common liverwort) (Marchantia aquatica): PGM1 (A0A2R6W0K6)
- Mesembryanthemum crystallinum (Common ice plant) (Cryophytum crystallinum): PGM1 (P93262)
- Mus musculus (Mouse): Pgm1 (Q9D0F9), Pgm2 (Q7TSV4)
- Neisseria gonorrhoeae: pgm (P40390)
- Neisseria meningitidis serogroup A / serotype 4A (strain DSM 15465 / Z2491): pgm (P57002)
- Neisseria meningitidis serogroup B (strain ATCC BAA-335 / MC58): pgm (P40391)
- Oryctolagus cuniculus (Rabbit): PGM1 (P00949)
- Paramecium tetraurelia: pp63-1 (P47244), pp63-2 (O02606)
- Pisum sativum (Garden pea) (Lathyrus oleraceus): PGM1 (Q9SM60), PGMP (Q9SM59)
- Plasmodium falciparum (isolate 3D7): PF3D7_1017400 (Q8IJM5)
- Pongo abelii (Sumatran orangutan) (Pongo pygmaeus abelii): PGM2 (Q5RFI8)
- Populus tremula (European aspen): PGM1 (Q9ZSQ4)
- Pseudomonas aeruginosa (strain ATCC 15692 / DSM 22644 / CIP 104116 / JCM 14847 / LMG 12228 / 1C / PRS 101 / PAO1): algC (P26276)
- Pseudomonas aeruginosa (strain UCBPP-PA14): algC (Q02E40)
- Pseudomonas putida (strain ATCC 47054 / DSM 6125 / CFBP 8728 / NCIMB 11950 / KT2440): algC (Q88C93)
- Pseudomonas syringae pv. tomato (strain ATCC BAA-871 / DC3000): algC (Q88BD4)
- Rattus norvegicus (Rat): Pgm1 (P38652)
- Saccharomyces cerevisiae (strain ATCC 204508 / S288c) (Baker's yeast): PGM1 (P33401), PGM2 (P37012)
- Schizosaccharomyces pombe (strain 972 / ATCC 24843) (Fission yeast): SPBC32F12.10 (O74374)
- Solanum tuberosum (Potato): PGM1 (Q9M4G4), PGMP (Q9M4G5)
- Staphylococcus aureus (strain COL): pgcA (Q5HD61)
- Staphylococcus aureus (strain MRSA252): pgcA (Q6GDU9)
- Staphylococcus aureus (strain MSSA476): pgcA (Q6G6I3)
- Staphylococcus aureus (strain MW2): pgcA (Q8NUV4)
- Staphylococcus aureus (strain Mu50 / ATCC 700699): pgcA (Q99RE2)
- Staphylococcus aureus (strain N315): pgcA (Q7A3K7)
- Staphylococcus aureus (strain NCTC 8325 / PS 47): pgcA (Q2FVC1)
- Staphylococcus aureus (strain USA300): pgcA (Q2FE11)
- Staphylococcus aureus (strain bovine RF122 / ET3-1): pgcA (Q2YW66)
- Staphylococcus epidermidis (strain ATCC 12228 / FDA PCI 1200): pgcA (Q8CN38)
- Staphylococcus epidermidis (strain ATCC 35984 / DSM 28319 / BCRC 17069 / CCUG 31568 / BM 3577 / RP62A): pgcA (Q5HLD2)
- Staphylococcus haemolyticus (strain JCSC1435): pgcA (Q4L9R5)
- Staphylococcus saprophyticus subsp. saprophyticus (strain ATCC 15305 / DSM 20229 / NCIMB 8711 / NCTC 7292 / S-41): pgcA (Q49WH7)
- Thermococcus kodakarensis (strain ATCC BAA-918 / JCM 12380 / KOD1) (Pyrococcus kodakaraensis (strain KOD1)): TK1108 (Q68BJ6)
- Xanthomonas campestris pv. campestris (strain ATCC 33913 / DSM 3586 / NCPPB 528 / LMG 568 / P 25): xanA (P0C7J2)
- Xanthomonas campestris pv. campestris (strain B100): xanA (B0RVK5)
- Zea mays (Maize): P93804, P93805

This is EC 5.4.2.2, phosphoglucomutase (alpha-D-glucose-1,6-bisphosphate-dependent).
Other names: glucose phosphomutase; phosphoglucose mutase
Class: Isomerases (EC 5.-.-.-) > Intramolecular transferases (EC 5.4.-.-) > Phosphotransferases (phosphomutases) (EC 5.4.2.-)
Comments:
- Maximum activity is only obtained in the presence of alpha-D-glucose 1,6-bisphosphate.
- This bisphosphate is an intermediate in the reaction, being formed by transfer of a phosphate residue from the enzyme to the substrate, but the dissociation of bisphosphate from the enzyme complex is much slower than the overall isomerization.
- Also, more slowly, catalyzes the interconversion of 1-phosphate and 6-phosphate isomers of many other alpha-D-hexoses, and the interconversion of alpha-D-ribose 1-phosphate and 5-phosphate. cf. EC 5.4.2.5.
- Formerly EC 2.7.5.1.
